tubacin
organism not stated, Comparative Toxicogenomics Database, MeSH C474316

Effects on cell and tissue processes:
- [tubacin analog co-treated with Bortezomib] results in increased apoptotic process, in Ovary, Tumor Cells, Cultured (PMID 19010849)
